Organism: Homo sapiens

Receptors in cell-cell communication lists:
1. ABCG2 (Broad substrate specificity ATP-binding cassette transporter ABCG2): listed by MetaLinksDB; metabolite inhibition; score 991; metabolite activation
2. EGFR (Epidermal growth factor receptor): listed by MetaLinksDB; metabolite binding; score 999; metabolite inhibition; metabolite activation
3. EPHB3 (Ephrin type-B receptor 3): listed by MetaLinksDB; metabolite inhibition; score 320
4. EPHB4 (Ephrin type-B receptor 4): listed by MetaLinksDB; metabolite binding; score 349; metabolite inhibition
5. ERBB2 (Receptor tyrosine-protein kinase erbB-2): listed by MetaLinksDB; metabolite binding; score 997; metabolite inhibition; metabolite activation
6. ERBB3 (Receptor tyrosine-protein kinase erbB-3): listed by MetaLinksDB; metabolite binding; score 995; metabolite activation
7. ERBB4 (Receptor tyrosine-protein kinase erbB-4): listed by MetaLinksDB; metabolite binding; score 919; metabolite inhibition
8. FLT3 (Receptor-type tyrosine-protein kinase FLT3): listed by MetaLinksDB; metabolite inhibition; score 551
9. KDR (Vascular endothelial growth factor receptor 2): listed by MetaLinksDB; metabolite binding; score 555
10. RET (Proto-oncogene tyrosine-protein kinase receptor Ret): listed by MetaLinksDB; metabolite binding; score 607; metabolite activation

Ligand: Gefitinib